Peptidoglycan biosynthesis in Campylobacter curvus (strain 525.92)

Class: Cell wall biogenesis

Member: Phospho-N-acetylmuramoyl-pentapeptide-transferase, gene mraY (Ccur92_03450), UniProt A7GWQ7, EC 2.7.8.13
  UDP-N-acetyl-alpha-D-muramoyl-L-alanyl-gamma-D-glutamyl-meso-2,6-diaminopimeloyl-D-alanyl-D-alanine + di-trans,octa-cis-undecaprenyl phosphate = di-trans,octa-cis-undecaprenyl diphospho-N-acetyl-alpha-D-muramoyl-L-alanyl-D-glutamyl-meso-2,6-diaminopimeloyl-D-alanyl-D-alanine + UMP [RHEA:28386]
  Cofactors: Mg(2+)
  Location: Cell inner membrane; Multi-pass membrane protein
  Function: Catalyzes the initial step of the lipid cycle reactions in the biosynthesis of the cell wall peptidoglycan: transfers peptidoglycan precursor phospho-MurNAc-pentapeptide from UDP-MurNAc-pentapeptide onto the lipid carrier undecaprenyl phosphate, yielding undecaprenyl-pyrophosphoryl-MurNAc-pentapeptide, known as lipid I.
  Evidence for the pathway: by sequence model
Member: UDP-N-acetylmuramate--L-alanine ligase, gene murC (Ccur92_04710), UniProt A7GX33, EC 6.3.2.8
  UDP-N-acetyl-alpha-D-muramate + L-alanine + ATP = UDP-N-acetyl-alpha-D-muramoyl-L-alanine + ADP + phosphate + H(+) [RHEA:23372]
  Location: Cytoplasm
  Evidence for the pathway: by sequence model
Member: Glutamate racemase, gene murI (Ccur92_10070), UniProt A7GYL9, EC 5.1.1.3
  L-glutamate = D-glutamate [RHEA:12813]
  Evidence for the pathway: by sequence model
